ATPase alpha/beta chains
Organism: Homo sapiens
Source: UniProt family, family

Members (5):
1. ATP5F1A, ATP5F1B, ATP6V1A, ATP6V1B1, ATP6V1B2